Relations between molecules in a Homo sapiens pathway from INOH.
The pairs below are inferred automatically from reactions and complexes. Any citations are for those, not for the pair itself. Where INOH names a whole class, such as kinases, every member is listed, tested or not.

- JAK1 changes the state of IL6ST [PMID 9351438, 10857556, 11983158, 12734330, 12773095, 14764690 and 2 more]; STAT3 [PMID 7510216, 7512451, 7521688, 7528668, 7537214, 7544001 and 67 more].
- JAK2 changes the state of IL6ST [PMID 7812050, 9278309, 9351438, 10857556, 11983158, 12734330 and 4 more]; STAT3 [PMID 7510216, 7512451, 7521688, 7574495, 7722452, 8140422 and 466 more].
- JAK1 controls phosphorylation of IL6ST [PMID 9351438, 10857556, 12773095, 15541651]; STAT3 [PMID 7528668, 7537214, 7544001, 7568001, 7678052, 7719937 and 27 more].
- JAK2 controls phosphorylation of IL6ST [PMID 7812050, 9278309, 9351438, 10857556, 12773095, 15541651]; STAT3 [PMID 7722452, 8626374, 8631962, 8782827, 9038232, 9153303 and 435 more].
- Found in complexes with one another: IL6, IL6R, IL6ST, JAK1, JAK2 [PMID 10857556, 12039028, 12040185, 12773095, 14564341, 15541651 and 2 more].
- Found in complexes with one another: IL6R, IL6ST, JAK1, JAK2, STAT3 [PMID 10433356, 10857556, 12039028, 12040185, 12361954, 15561601 and 3 more].

Genes (6): IL6, IL6R, IL6ST, JAK1, JAK2, STAT3

Pathway: IL-6 signaling pathway(JAK1 JAK2 STAT3) ( IL-6 signaling(JAK1 JAK2 STAT3) )